# glibenclamide
Type: synthetic organic, approved drug

Targets:
1. CFTR [CFTR] (channel blocker, pore blocker, non-selective; pKi 4.7; human; PMID 1281220)
2. Kir6.1 [KCNJ8] (inhibitor, non-selective; human)
3. Kir6.2 [Kcnj11] (channel blocker, antagonist; pIC50 5.7; mouse; PMID 7502040, 8630239)
4. Kir6.2 [Kcnj11] (channel blocker, antagonist; rat; PMID 8798681)
5. Kir6.2 [KCNJ11] (inhibitor, non-selective; human)
6. OATP2B1 [SLCO2B1] (inhibitor, inhibition, non-selective; human)